Caption: Schematic representation of the Ipecac alkaloid biosynthetic pathway. Major reactions catalyzed by IpeOMT1, IpeOMT2, IpeOMT3 and IpeGlu1, and the probable subcellular compartments where each reaction is performed are shown. Dopamine is synthesized in cytosol and accumulated in the vacuole., In comparison, strictosidine, an intermediate for terpenoid-indole alkaloid biosynthesis formed by condensation of tryptamine and secologanin, is synthesized and stored in the vacuole., Thus, the condensation reactions of dopamine and secologanin and of dopamine and protoemetine are likely to be performed in the vacuole. Subcellular compartments of the produced Ipecac alkaloids, such as emetine, cephaeline, ipecoside and its methyl derivatives, have not yet been elucidated. See refs. and for spontaneous reactions leading from 6-O-methyl-N-deacetylisoipecoside aglycon to the iminium cation and the branched Ipecac alkaloid biosynthetic pathway, respectively.
Paper: Is a metabolic enzyme complex involved in the efficient and accurate control of Ipecac alkaloid biosynthesis in Psychotria ipecacuanha?. Taiji Nomura, et al. Plant Signal Behav. 2010 Jul;5(7):875-877. PMC3115036, F1
Pathway figure: Schematic representation of the Ipecac alkaloid biosynthetic pathway
